Regulon: PurR regulon
Species: Staphylococcus saprophyticus subsp. saprophyticus ATCC 15305
Database: RegPrecise 3
Biological process: Purine metabolism
Effector: 5-phosphoribosyl 1-pyrophosphate
Regulator family: PurR
Regulator locus tag: SSP2260
Regulog: PurR - Staphylococcaceae
Regulator type: Transcription factor
Regulation mode: repressor
Size: 14 genes in 4 operons
Method: comparative genomics reconstruction; positions are relative to the first gene's start codon

Regulated operons:
Operon purE-purK-purC-purS-purQ-purL-purF-purM-purN-purH-purD
  Site: AAAAGACGTAGATT-(18)-AAAGTTCGATTTTT at -136 (score 9)
  purE (SSP1726): phosphoribosylaminoimidazole carboxylase catalytic subunit
  purK (SSP1725): phosphoribosylaminoimidazole carboxylase (EC:4.1.1.21)
  purC (SSP1724): phosphoribosylaminoimidazole-succinocarboxamide synthase (EC:6.3.2.6)
  purS (SSP1723): phosphoribosylformylglycinamidine synthase, PurS protein
  purQ (SSP1722): phosphoribosylformylglycinamidine synthase I (EC:6.3.5.3)
  purL (SSP1721): phosphoribosylformylglycinamidine synthase II (EC:6.3.5.3)
  purF (SSP1720): amidophosphoribosyltransferase (EC:2.4.2.14)
  purM (SSP1719): phosphoribosylformylglycinamidine cyclo-ligase (EC:6.3.3.1)
  purN (SSP1718): phosphoribosylglycinamide formyltransferase (EC:2.1.2.2)
  purH (SSP1717): phosphoribosylaminoimidazolecarboxamide formyltransferase (EC:2.1.2.3), IMP cyclohydrolase (EC:3.5.4.10)
  purD (SSP1716): phosphoribosylamine--glycine ligase (EC:6.3.4.13)
Operon SSP0882
  Site: TAAACACGAACTTT-(18)-AATGTACATGTTTT at -89 (score 8.2)
  SSP0882: adenylosuccinate lyase (EC:4.3.2.2)
Operon purA
  Sites: AATTTCCGTACAAT-(18)-ATTGTACGGTTTTT at -272 (score 7.2); CACCATCAAAATTT-(18)-AATGTTCGATTTTT at -115 (score 7.3)
  purA (SSP0017): adenylosuccinate synthase (EC:6.3.4.4)
Operon folD
  Site: AAAAATCGAACTTT-(18)-AATCTACGTCTTTT at -114 (score 9)
  folD (SSP1727): methylenetetrahydrofolate dehydrogenase (EC:1.5.1.5), methenyltetrahydrofolate cyclohydrolase (EC:3.5.4.9)
